# G6pdx (glucose-6-phosphate dehydrogenase X-linked)

Organism: Mus musculus
Source: PhosphoSitePlus regulatory sites

Modified sites with a known effect (1):
- Y437 phosphorylation: NVKLPDAyERLILDV | domain G6PD_C | function: molecular association, regulation; enzymatic activity, induced | process: carcinogenesis, induced; cell growth, induced | other binding: Other (induced) | note: induces PPP and nucleotide synthesis | PMID 37949355

Protein type: Carbohydrate Metabolism - pentose phosphate pathway; Cell development/differentiation; EC 1.1.1.49; Other Amino Acids Metabolism - glutathione; Oxidoreductase
UniProt: Q00612
